RHEA:14433: CCA tRNA nucleotidyltransferase (part 2 of 2)

- Methanococcus maripaludis (strain C7 / ATCC BAA-1331): cca, CCA-adding enzyme (A6VFP0; by sequence model)
- Methanococcus maripaludis (strain DSM 14266 / JCM 13030 / NBRC 101832 / S2 / LL): cca, CCA-adding enzyme (Q6LYP1; by sequence model)
- Methanopyrus kandleri (strain AV19 / DSM 6324 / JCM 9639 / NBRC 100938): cca, CCA-adding enzyme (Q8TGY5; by sequence model)
- Methanoregula boonei (strain DSM 21154 / JCM 14090 / 6A8): cca, CCA-adding enzyme (A7I912; by sequence model)
- Methanosarcina acetivorans (strain ATCC 35395 / DSM 2834 / JCM 12185 / C2A): cca, CCA-adding enzyme (Q8TGX2; by sequence model)
- Methanosarcina barkeri (strain Fusaro / DSM 804): cca, CCA-adding enzyme (Q46AZ4; by sequence model)
- Methanosarcina mazei (strain ATCC BAA-159 / DSM 3647 / Goe1 / Go1 / JCM 11833 / OCM 88) (Methanosarcina frisia): cca, CCA-adding enzyme (Q8PZM3; by sequence model)
- Methanothermobacter thermautotrophicus (strain ATCC 29096 / DSM 1053 / JCM 10044 / NBRC 100330 / Delta H) (Methanobacterium thermoautotrophicum): cca, CCA-adding enzyme (O26684; by sequence model)
- Methylobacillus flagellatus (strain ATCC 51484 / DSM 6875 / VKM B-1610 / KT): cca, Multifunctional CCA protein (Q1GZ11; by sequence model)
- Methylococcus capsulatus (strain ATCC 33009 / NCIMB 11132 / Bath): cca, Multifunctional CCA protein (Q60CQ4; by sequence model)
- Mus musculus (Mouse): Trnt1, CCA tRNA nucleotidyltransferase 1, mitochondrial (Q8K1J6; physiological direction left-to-right; by similarity)
- Nanoarchaeum equitans (strain Kin4-M): cca, CCA-adding enzyme (Q74NA6; by sequence model)
- Neisseria gonorrhoeae (strain ATCC 700825 / FA 1090): cca, Multifunctional CCA protein (Q5F8K9; by sequence model)
- Neisseria gonorrhoeae (strain NCCP11945): cca, Multifunctional CCA protein (B4RLV5; by sequence model)
- Neisseria meningitidis serogroup A / serotype 4A (strain DSM 15465 / Z2491): cca, Multifunctional CCA protein (Q9JUB2; by sequence model)
- Neisseria meningitidis serogroup B (strain ATCC BAA-335 / MC58): cca, Multifunctional CCA protein (Q9JZ88; by sequence model)
- Neisseria meningitidis serogroup C (strain 053442): cca, Multifunctional CCA protein (A9LZC1; by sequence model)
- Neisseria meningitidis serogroup C / serotype 2a (strain ATCC 700532 / DSM 15464 / FAM18): cca, Multifunctional CCA protein (A1KU50; by sequence model)
- Nitrosococcus oceani (strain ATCC 19707 / BCRC 17464 / JCM 30415 / NCIMB 11848 / C-107): cca, Multifunctional CCA protein (Q3JE31; by sequence model)
- Nitrosomonas europaea (strain ATCC 19718 / CIP 103999 / KCTC 2705 / NBRC 14298): cca, Multifunctional CCA protein (Q82U82; by sequence model)
- Nitrosomonas eutropha (strain DSM 101675 / C91 / Nm57): cca, Multifunctional CCA protein (Q0AIP2; by sequence model)
- Nitrosospira multiformis (strain ATCC 25196 / NCIMB 11849 / C 71): cca, Multifunctional CCA protein (Q2Y681; by sequence model)
- Oceanobacillus iheyensis (strain DSM 14371 / CIP 107618 / JCM 11309 / KCTC 3954 / HTE831): cca, CCA-adding enzyme (Q8EQD6; by sequence model)
- Paraburkholderia phymatum (strain DSM 17167 / CIP 108236 / LMG 21445 / STM815) (Burkholderia phymatum): cca, Multifunctional CCA protein (B2JIM3; by sequence model)
- Paraburkholderia phytofirmans (strain DSM 17436 / LMG 22146 / PsJN) (Burkholderia phytofirmans): cca, Multifunctional CCA protein (B2T6V1; by sequence model)
- Paracidovorax citrulli (strain AAC00-1) (Acidovorax citrulli): cca, Multifunctional CCA protein (A1TUW0; by sequence model)
- Pasteurella multocida (strain Pm70): cca, Multifunctional CCA protein (Q9CP21; by sequence model)
- Pectobacterium atrosepticum (strain SCRI 1043 / ATCC BAA-672) (Erwinia carotovora subsp. atroseptica): cca, Multifunctional CCA protein (Q6D160; by sequence model)
- Pectobacterium carotovorum subsp. carotovorum (strain PC1): cca, Multifunctional CCA protein (C6DDL7; by sequence model)
- Pediococcus pentosaceus (strain ATCC 25745 / CCUG 21536 / LMG 10740 / 183-1w): cca, CCA-adding enzyme (Q03F94; by sequence model)
- Photobacterium profundum (strain SS9): cca, Multifunctional CCA protein (Q6LV05; by sequence model)
- Photorhabdus laumondii subsp. laumondii (strain DSM 15139 / CIP 105565 / TT01) (Photorhabdus luminescens subsp. laumondii): cca, Multifunctional CCA protein (Q7MAZ9; by sequence model)
- Picrophilus torridus (strain ATCC 700027 / DSM 9790 / JCM 10055 / NBRC 100828 / KAW 2/3): cca, CCA-adding enzyme (Q6L1N2; by sequence model)
- Polaromonas naphthalenivorans (strain CJ2): cca, Multifunctional CCA protein (A1VSY7; by sequence model)
- Proteus mirabilis (strain HI4320): cca, Multifunctional CCA protein (B4EW50; by sequence model)
- Pseudoalteromonas atlantica (strain T6c / ATCC BAA-1087): cca, Multifunctional CCA protein (Q15QQ0; by sequence model)
- Pseudomonas aeruginosa (strain ATCC 15692 / DSM 22644 / CIP 104116 / JCM 14847 / LMG 12228 / 1C / PRS 101 / PAO1): cca, Multifunctional CCA protein (Q9I5V3; by sequence model)
- Pseudomonas aeruginosa (strain LESB58): cca, Multifunctional CCA protein (B7V4H0; by sequence model)
- Pseudomonas aeruginosa (strain UCBPP-PA14): cca, Multifunctional CCA protein (Q02TH9; by sequence model)
- Pseudomonas entomophila (strain DSM 28517 / CCUG 61470 / CECT 7985 / L48): cca, CCA-adding enzyme (Q1IG27; by sequence model)
- Pseudomonas fluorescens (strain ATCC BAA-477 / NRRL B-23932 / Pf-5): cca, Multifunctional CCA protein (Q4K4W8; by sequence model)
- Pseudomonas fluorescens (strain Pf0-1): cca, Multifunctional CCA protein (Q3K5S5; by sequence model)
- Pseudomonas fluorescens (strain SBW25): cca, Multifunctional CCA protein (C3K334; by sequence model)
- Pseudomonas paraeruginosa (strain DSM 24068 / PA7) (Pseudomonas aeruginosa (strain PA7)): cca, Multifunctional CCA protein (A6UZ87; by sequence model)
- Pseudomonas putida (strain ATCC 47054 / DSM 6125 / CFBP 8728 / NCIMB 11950 / KT2440): cca, Multifunctional CCA protein (Q88QU2; by sequence model)
- Pseudomonas putida (strain ATCC 700007 / DSM 6899 / JCM 31910 / BCRC 17059 / LMG 24140 / F1): cca, CCA-adding enzyme (A5VXI8; by sequence model)
- Pseudomonas putida (strain GB-1): cca, CCA-adding enzyme (B0KJ86; by sequence model)
- Pseudomonas putida (strain W619): cca, CCA-adding enzyme (B1JDY1; by sequence model)
- Pseudomonas savastanoi pv. phaseolicola (strain 1448A / Race 6) (Pseudomonas syringae pv. phaseolicola (strain 1448A / Race 6)): cca, Multifunctional CCA protein (Q48NU4; by sequence model)
- Pseudomonas syringae pv. syringae (strain B728a): cca, Multifunctional CCA protein (Q4ZMF8; by sequence model)
- Pseudomonas syringae pv. tomato (strain ATCC BAA-871 / DC3000): cca, Multifunctional CCA protein (Q88A53; by sequence model)
- Psychromonas ingrahamii (strain DSM 17664 / CCUG 51855 / 37): cca, Multifunctional CCA protein (A1SRC9; by sequence model)
- Pyrobaculum aerophilum (strain ATCC 51768 / DSM 7523 / JCM 9630 / CIP 104966 / NBRC 100827 / IM2): cca, CCA-adding enzyme (Q8ZTC3; by sequence model)
- Pyrobaculum islandicum (strain DSM 4184 / JCM 9189 / GEO3): cca, CCA-adding enzyme (A1RS16; by sequence model)
- Pyrobaculum neutrophilum (strain DSM 2338 / JCM 9278 / NBRC 100436 / V24Sta) (Thermoproteus neutrophilus): cca, CCA-adding enzyme (B1Y9T4; by sequence model)
- Pyrococcus abyssi (strain GE5 / Orsay): cca, CCA-adding enzyme (Q9V2H1; by sequence model)
- Pyrococcus furiosus (strain ATCC 43587 / DSM 3638 / JCM 8422 / Vc1): cca, CCA-adding enzyme (Q8TH22; by sequence model)
- Pyrococcus horikoshii (strain ATCC 700860 / DSM 12428 / JCM 9974 / NBRC 100139 / OT-3): cca, CCA-adding enzyme (O74081; by sequence model)
- Ralstonia nicotianae (strain ATCC BAA-1114 / GMI1000) (Ralstonia solanacearum): cca, Multifunctional CCA protein (Q8Y395; by sequence model)
- Saccharolobus islandicus (strain L.S.2.15 / Lassen #1) (Sulfolobus islandicus): cca, CCA-adding enzyme (C3MPH6; by sequence model)
- Saccharolobus islandicus (strain M.14.25 / Kamchatka #1) (Sulfolobus islandicus): cca, CCA-adding enzyme (C3MYG4; by sequence model)
- Saccharolobus islandicus (strain M.16.27) (Sulfolobus islandicus): cca, CCA-adding enzyme (C3N558; by sequence model)
- Saccharolobus islandicus (strain M.16.4 / Kamchatka #3) (Sulfolobus islandicus): cca, CCA-adding enzyme (C4KGR1; by sequence model)
- Saccharolobus islandicus (strain Y.G.57.14 / Yellowstone #1) (Sulfolobus islandicus): cca, CCA-adding enzyme (C3NDQ6; by sequence model)
- Saccharolobus islandicus (strain Y.N.15.51 / Yellowstone #2) (Sulfolobus islandicus): cca, CCA-adding enzyme (C3NHZ5; by sequence model)
- Saccharolobus solfataricus (strain ATCC 35092 / DSM 1617 / JCM 11322 / P2) (Sulfolobus solfataricus): cca, CCA-adding enzyme (Q97Z92; by sequence model)
- Salmonella agona (strain SL483): cca, Multifunctional CCA protein (B5F6A0; by sequence model)
- Salmonella arizonae (strain ATCC BAA-731 / CDC346-86 / RSK2980): cca, Multifunctional CCA protein (A9MPV9; by sequence model)
- Salmonella choleraesuis (strain SC-B67): cca, Multifunctional CCA protein (Q57JQ5; by sequence model)
- Salmonella dublin (strain CT_02021853): cca, Multifunctional CCA protein (B5FHT9; by sequence model)
- Salmonella enteritidis PT4 (strain P125109): cca, Multifunctional CCA protein (B5QZ40; by sequence model)
- Salmonella gallinarum (strain 287/91 / NCTC 13346): cca, Multifunctional CCA protein (B5REG2; by sequence model)
- Salmonella heidelberg (strain SL476): cca, Multifunctional CCA protein (B4TI55; by sequence model)
- Salmonella newport (strain SL254): cca, Multifunctional CCA protein (B4T674; by sequence model)
- Salmonella paratyphi A (strain AKU_12601): cca, Multifunctional CCA protein (B5BG15; by sequence model)
- Salmonella paratyphi A (strain ATCC 9150 / SARB42): cca, Multifunctional CCA protein (Q5PC82; by sequence model)
- Salmonella paratyphi B (strain ATCC BAA-1250 / SPB7): cca, Multifunctional CCA protein (A9N5Y2; by sequence model)
- Salmonella paratyphi C (strain RKS4594): cca, Multifunctional CCA protein (C0PYX7; by sequence model)
- Salmonella schwarzengrund (strain CVM19633): cca, Multifunctional CCA protein (B4TVT8; by sequence model)
- Salmonella typhi: cca, Multifunctional CCA protein (Q8Z3M9; by sequence model)
- Salmonella typhimurium (strain LT2 / SGSC1412 / ATCC 700720): cca, Multifunctional CCA protein (Q8ZLY4; by sequence model)
- Serratia proteamaculans (strain 568): cca, Multifunctional CCA protein (A8GJU7; by sequence model)
- Shewanella baltica (strain OS155 / ATCC BAA-1091): cca, Multifunctional CCA protein (A3D1R1; by sequence model)
- Shewanella baltica (strain OS185): cca, Multifunctional CCA protein (A6WKL1; by sequence model)
- Shewanella baltica (strain OS195): cca, Multifunctional CCA protein (A9L5J0; by sequence model)
- Shewanella baltica (strain OS223): cca, Multifunctional CCA protein (B8EBU8; by sequence model)
- Shewanella denitrificans (strain OS217 / ATCC BAA-1090 / DSM 15013): cca, Multifunctional CCA protein (Q12KC4; by sequence model)
- Shewanella frigidimarina (strain NCIMB 400): cca, Multifunctional CCA protein (Q07YU1; by sequence model)
- Shewanella loihica (strain ATCC BAA-1088 / PV-4): cca, Multifunctional CCA protein (A3QBN1; by sequence model)
- Shewanella pealeana (strain ATCC 700345 / ANG-SQ1): cca, Multifunctional CCA protein (A8H161; by sequence model)
- Shewanella piezotolerans (strain WP3 / JCM 13877): cca, Multifunctional CCA protein (B8CJF9; by sequence model)
- Shewanella sediminis (strain HAW-EB3): cca, Multifunctional CCA protein (A8FS72; by sequence model)
- Shewanella sp. (strain ANA-3): cca, Multifunctional CCA protein (A0KZT1; by sequence model)
- Shewanella sp. (strain MR-4): cca, Multifunctional CCA protein (Q0HG49; by sequence model)
- Shewanella sp. (strain MR-7): cca, Multifunctional CCA protein (Q0HSE2; by sequence model)
- Shewanella woodyi (strain ATCC 51908 / MS32): cca, Multifunctional CCA protein (B1KHF1; by sequence model)
- Shigella boydii serotype 18 (strain CDC 3083-94 / BS512): cca, Multifunctional CCA protein (B2U1G0; by sequence model)
- Shigella boydii serotype 4 (strain Sb227): cca, Multifunctional CCA protein (Q31WX9; by sequence model)
- Shigella dysenteriae serotype 1 (strain Sd197): cca, Multifunctional CCA protein (Q32BQ8; by sequence model)
- Shigella flexneri: cca, Multifunctional CCA protein (Q821A6; by sequence model)
- Shigella flexneri serotype 5b (strain 8401): cca, Multifunctional CCA protein (Q0T0K7; by sequence model)
- Shigella sonnei (strain Ss046): cca, Multifunctional CCA protein (Q3YXI6; by sequence model)
- Sodalis glossinidius (strain morsitans): cca, Multifunctional CCA protein (Q2NWE2; by sequence model)
- Staphylococcus aureus (strain COL): cca, CCA-adding enzyme (Q5HFW6; by sequence model)
- Staphylococcus aureus (strain MRSA252): cca, CCA-adding enzyme (Q6GGV2; by sequence model)
- Staphylococcus aureus (strain MSSA476): cca, CCA-adding enzyme (Q6G9A5; by sequence model)
- Staphylococcus aureus (strain MW2): cca, CCA-adding enzyme (Q8NWP0; by sequence model)
- Staphylococcus aureus (strain Mu3 / ATCC 700698): cca, CCA-adding enzyme (A7X2F4; by sequence model)
- Staphylococcus aureus (strain Mu50 / ATCC 700699): cca, CCA-adding enzyme (Q99U32; by sequence model)
- Staphylococcus aureus (strain N315): cca, CCA-adding enzyme (Q7A5K2; by sequence model)
- Staphylococcus aureus (strain Newman): cca, CCA-adding enzyme (A6QH08; by sequence model)
- Staphylococcus aureus (strain USA300 / TCH1516): cca, CCA-adding enzyme (A8Z437; by sequence model)
- Staphylococcus aureus (strain bovine RF122 / ET3-1): cca, CCA-adding enzyme (Q2YY49; by sequence model)
- Staphylococcus carnosus (strain TM300): cca, CCA-adding enzyme (B9DNX1; by sequence model)
- Staphylococcus epidermidis (strain ATCC 12228 / FDA PCI 1200): cca, CCA-adding enzyme (Q8CP70; by sequence model)
- Staphylococcus epidermidis (strain ATCC 35984 / DSM 28319 / BCRC 17069 / CCUG 31568 / BM 3577 / RP62A): cca, CCA-adding enzyme (Q5HP86; by sequence model)
- Staphylococcus haemolyticus (strain JCSC1435): cca, CCA-adding enzyme (Q4L6G1; by sequence model)
- Staphylococcus saprophyticus subsp. saprophyticus (strain ATCC 15305 / DSM 20229 / NCIMB 8711 / NCTC 7292 / S-41): cca, CCA-adding enzyme (Q49XR3; by sequence model)
- Stenotrophomonas maltophilia (strain K279a): cca, Multifunctional CCA protein (B2FUP5; by sequence model)
- Stenotrophomonas maltophilia (strain R551-3): cca, Multifunctional CCA protein (B4SIY9; by sequence model)
- Streptococcus agalactiae serotype III (strain NEM316): cca, CCA-adding enzyme (Q8E4J0; by sequence model)
- Streptococcus agalactiae serotype V (strain ATCC BAA-611 / 2603 V/R): cca, CCA-adding enzyme (Q8DYY1; by sequence model)
- Streptococcus gordonii (strain Challis / ATCC 35105 / BCRC 15272 / CH1 / DL1 / V288): cca, CCA-adding enzyme (A8AX96; by sequence model)
- Streptococcus mutans serotype c (strain ATCC 700610 / UA159): cca, CCA-adding enzyme (Q8DUL8; by sequence model)
- Streptococcus pneumoniae (strain ATCC BAA-255 / R6): cca, CCA-adding enzyme (Q8CWQ3; by sequence model)
- Streptococcus pneumoniae (strain CGSP14): cca, CCA-adding enzyme (B2IR74; by sequence model)
- Streptococcus pneumoniae serotype 19F (strain G54): cca, CCA-adding enzyme (B5E6J9; by sequence model)
- Streptococcus pneumoniae serotype 4 (strain ATCC BAA-334 / TIGR4): cca, CCA-adding enzyme (Q97PP9; by sequence model)
- Streptococcus pyogenes serotype M1: cca, CCA-adding enzyme (Q9A0A5; by sequence model)
- Streptococcus pyogenes serotype M12 (strain MGAS2096): cca, CCA-adding enzyme (Q1JCB2; by sequence model)
- Streptococcus pyogenes serotype M12 (strain MGAS9429): cca, CCA-adding enzyme (Q1JM96; by sequence model)
- Streptococcus pyogenes serotype M18 (strain MGAS8232): cca, CCA-adding enzyme (Q8P1E3; by sequence model)
- Streptococcus pyogenes serotype M2 (strain MGAS10270): cca, CCA-adding enzyme (Q1JHE0; by sequence model)
- Streptococcus pyogenes serotype M28 (strain MGAS6180): cca, CCA-adding enzyme (Q48U40; by sequence model)
- Streptococcus pyogenes serotype M3 (strain ATCC BAA-595 / MGAS315): cca, CCA-adding enzyme (P0DA18; by sequence model)
- Streptococcus pyogenes serotype M3 (strain SSI-1): cca, CCA-adding enzyme (P0DA19; by sequence model)
- Streptococcus pyogenes serotype M4 (strain MGAS10750): cca, CCA-adding enzyme (Q1J760; by sequence model)
- Streptococcus pyogenes serotype M5 (strain Manfredo): cca, CCA-adding enzyme (A2RF34; by sequence model)
- Streptococcus pyogenes serotype M6 (strain ATCC BAA-946 / MGAS10394): cca, CCA-adding enzyme (Q5XCN7; by sequence model)
- Streptococcus sanguinis (strain SK36): cca, CCA-adding enzyme (A3CMU4; by sequence model)
- Streptococcus suis (strain 05ZYH33): cca, CCA-adding enzyme (A4VUK6; by sequence model)
- Streptococcus suis (strain 98HAH33): cca, CCA-adding enzyme (A4W0U8; by sequence model)
- Streptococcus thermophilus (strain ATCC BAA-250 / LMG 18311): cca, CCA-adding enzyme (Q5M5P1; by sequence model)
- Streptococcus thermophilus (strain ATCC BAA-491 / LMD-9): cca, CCA-adding enzyme (Q03M28; by sequence model)
- Streptococcus thermophilus (strain CNRZ 1066): cca, CCA-adding enzyme (Q5M153; by sequence model)
- Streptococcus uberis (strain ATCC BAA-854 / 0140J): cca, CCA-adding enzyme (B9DRX9; by sequence model)
- Sulfolobus acidocaldarius (strain ATCC 33909 / DSM 639 / JCM 8929 / NBRC 15157 / NCIMB 11770): cca, CCA-adding enzyme (Q4J9A0; by sequence model)
- Sulfurisphaera tokodaii (strain DSM 16993 / JCM 10545 / NBRC 100140 / 7) (Sulfolobus tokodaii): cca, CCA-adding enzyme (Q973E7; by sequence model)
- Teredinibacter turnerae (strain ATCC 39867 / T7901): cca, Multifunctional CCA protein (C5BPQ5; by sequence model)
- Thermococcus gammatolerans (strain DSM 15229 / JCM 11827 / EJ3): cca, CCA-adding enzyme (C5A3V9; by sequence model)
- Thermococcus kodakarensis (strain ATCC BAA-918 / JCM 12380 / KOD1) (Pyrococcus kodakaraensis (strain KOD1)): cca, CCA-adding enzyme (Q5JJ38; by sequence model)
- Thermoplasma acidophilum: cca, CCA-adding enzyme (Q9V302; by sequence model)
- Thermoplasma acidophilum (strain ATCC 25905 / DSM 1728 / JCM 9062 / NBRC 15155 / AMRC-C165): cca, CCA-adding enzyme (Q9HI95; by sequence model)
- Thermoplasma volcanium (strain ATCC 51530 / DSM 4299 / JCM 9571 / NBRC 15438 / GSS1): cca, CCA-adding enzyme (Q97CI4; by sequence model)
- Thioalkalivibrio sulfidiphilus (strain HL-EbGR7): cca, Multifunctional CCA protein (B8GUR8; by sequence model)
- Tolumonas auensis (strain DSM 9187 / NBRC 110442 / TA 4): cca, Multifunctional CCA protein (C4LB55; by sequence model)
- Variovorax paradoxus (strain S110): cca, Multifunctional CCA protein (C5CNM3; by sequence model)
- Verminephrobacter eiseniae (strain EF01-2): cca, Multifunctional CCA protein (A1WHX2; by sequence model)
- Vibrio campbellii (strain ATCC BAA-1116): cca, Multifunctional CCA protein (A7MWN9; by sequence model)
- Vibrio cholerae serotype O1 (strain ATCC 39315 / El Tor Inaba N16961): cca, Multifunctional CCA protein (Q9KPC6; by sequence model)
- Vibrio cholerae serotype O1 (strain ATCC 39541 / Classical Ogawa 395 / O395): cca, Multifunctional CCA protein (A5F5I2; by sequence model)
- Vibrio cholerae serotype O1 (strain M66-2): cca, Multifunctional CCA protein (C3LQY9; by sequence model)
- Vibrio parahaemolyticus serotype O3:K6 (strain RIMD 2210633): cca, Multifunctional CCA protein (Q87SK9; by sequence model)
- Vibrio vulnificus (strain CMCP6): cca, Multifunctional CCA protein (Q8CWL6; by sequence model)
- Vibrio vulnificus (strain YJ016): cca, Multifunctional CCA protein (Q7M7K5; by sequence model)
- Wigglesworthia glossinidia brevipalpis: cca, CCA-adding enzyme (Q8D2W4; by sequence model)
- Xanthomonas campestris pv. campestris (strain 8004): cca, Multifunctional CCA protein (Q4UYN8; by sequence model)
- Xanthomonas campestris pv. campestris (strain ATCC 33913 / DSM 3586 / NCPPB 528 / LMG 568 / P 25): cca, Multifunctional CCA protein (Q8P5D4; by sequence model)
- Xanthomonas campestris pv. campestris (strain B100): cca, Multifunctional CCA protein (B0RNU6; by sequence model)
- Xanthomonas citri pv. citri (strain 306): cca, Multifunctional CCA protein (Q8PPG9; by sequence model)
- Xanthomonas euvesicatoria pv. vesicatoria (strain 85-10) (Xanthomonas campestris pv. vesicatoria): cca, Multifunctional CCA protein (Q3BXK9; by sequence model)
- Xanthomonas oryzae pv. oryzae (strain MAFF 311018): cca, Multifunctional CCA protein (Q2NZ41; by sequence model)
- Xylella fastidiosa (strain 9a5c): cca, Multifunctional CCA protein (Q9PDL7; by sequence model)
- Xylella fastidiosa (strain M12): cca, Multifunctional CCA protein (B0U6J4; by sequence model)
- Xylella fastidiosa (strain M23): cca, Multifunctional CCA protein (B2I9I0; by sequence model)
- Xylella fastidiosa (strain Temecula1 / ATCC 700964): cca, Multifunctional CCA protein (Q87DS9; by sequence model)
- Yersinia enterocolitica serotype O:8 / biotype 1B (strain NCTC 13174 / 8081): cca, Multifunctional CCA protein (A1JQW2; by sequence model)
- Yersinia pestis: cca, Multifunctional CCA protein (Q8ZI64; by sequence model)
- Yersinia pestis (strain Pestoides F): cca, Multifunctional CCA protein (A4THT5; by sequence model)
- Yersinia pestis bv. Antiqua (strain Angola): cca, Multifunctional CCA protein (A9R7D9; by sequence model)
- Yersinia pestis bv. Antiqua (strain Antiqua): cca, Multifunctional CCA protein (Q1C370; by sequence model)
- Yersinia pestis bv. Antiqua (strain Nepal516): cca, Multifunctional CCA protein (Q1CMD8; by sequence model)
- Yersinia pseudotuberculosis serotype I (strain IP32953): cca, Multifunctional CCA protein (Q665U9; by sequence model)
- Yersinia pseudotuberculosis serotype IB (strain PB1/+): cca, Multifunctional CCA protein (B2K2H9; by sequence model)
- Yersinia pseudotuberculosis serotype O:1b (strain IP 31758): cca, Multifunctional CCA protein (A7FE75; by sequence model)
- Yersinia pseudotuberculosis serotype O:3 (strain YPIII): cca, Multifunctional CCA protein (B1JM22; by sequence model)

Literature: PMID:15210699, PMID:12729736, PMID:20101632
